Pathway: L-lysine biosynthesis via DAP pathway
Organism: Dehalococcoides mccartyi (strain ATCC BAA-2100 / JCM 16839 / KCTC 5957 / BAV1)

Class: Amino-acid biosynthesis

Sub-pathway: (S)-tetrahydrodipicolinate from L-aspartate
Step 3 of 4: 4-hydroxy-tetrahydrodipicolinate synthase, gene dapA (DehaBAV1_0864), UniProt A5FQT5, EC 4.3.3.7
  L-aspartate 4-semialdehyde + pyruvate = (2S,4S)-4-hydroxy-2,3,4,5-tetrahydrodipicolinate + H2O + H(+) [RHEA:34171]
  Location: Cytoplasm
  Evidence for the pathway: by sequence model
Step 4 of 4: 4-hydroxy-tetrahydrodipicolinate reductase, gene dapB (DehaBAV1_0862), UniProt A5FQT3, EC 1.17.1.8
  (S)-2,3,4,5-tetrahydrodipicolinate + NAD(+) + H2O = (2S,4S)-4-hydroxy-2,3,4,5-tetrahydrodipicolinate + NADH + H(+) [RHEA:35323]
  (S)-2,3,4,5-tetrahydrodipicolinate + NADP(+) + H2O = (2S,4S)-4-hydroxy-2,3,4,5-tetrahydrodipicolinate + NADPH + H(+) [RHEA:35331]
  Location: Cytoplasm
  Function: Catalyzes the conversion of 4-hydroxy-tetrahydrodipicolinate (HTPA) to tetrahydrodipicolinate.
  Evidence for the pathway: by sequence model

Sub-pathway: LL-2,6-diaminopimelate from (S)-tetrahydrodipicolinate (aminotransferase route)
Step 1 of 1: LL-diaminopimelate aminotransferase, gene dapL (DehaBAV1_0669), UniProt A5FRC5, EC 2.6.1.83
  (2S,6S)-2,6-diaminopimelate + 2-oxoglutarate = (S)-2,3,4,5-tetrahydrodipicolinate + L-glutamate + H2O + H(+) [RHEA:23988]
  Cofactors: pyridoxal 5'-phosphate
  Function: Involved in the synthesis of meso-diaminopimelate (m-DAP or DL-DAP), required for both lysine and peptidoglycan biosynthesis. Catalyzes the direct conversion of tetrahydrodipicolinate to LL-diaminopimelate.
  Evidence for the pathway: by sequence model
